C1a-C1b:*-S2a:C5a-C1c; C5a-C1c:O5a+*-*+N1a:C1a+C6a-C1b+C6a
KEGG reaction class RC00488 (atom-type changes at the reaction centre, the different atoms and the matched atoms)

Substrate-product pairs:
* Pyruvate / L-Cystathionine
* Pyruvate / S-Alkyl-L-cysteine
* Pyruvate / L-Cysteine-S-conjugate
* Pyruvate / S-(Indolylmethylthiohydroximoyl)-L-cysteine
* Pyruvate / S-(Phenylacetothiohydroximoyl)-L-cysteine
* Pyruvate / S-(Hydroxyphenylacetothiohydroximoyl)-L-cysteine
* Pyruvate / S-(4-Methylthiobutylthiohydroximoyl)-L-cysteine
* Pyruvate / S-Alkyl-thiohydroximate

Reactions:
* L-Cystathionine + H2O <=> L-Homocysteine + Ammonia + Pyruvate (R01286)
* S-Alkyl-L-cysteine + H2O <=> Alkyl thiol + Ammonia + Pyruvate (R02953)
* L-Cysteine-S-conjugate + H2O <=> Aryl thiol + Ammonia + Pyruvate (R03528)
* S-(Indolylmethylthiohydroximoyl)-L-cysteine + H2O <=> Indolylmethylthiohydroximate + Pyruvate + Ammonia (R08170)
* S-(Phenylacetothiohydroximoyl)-L-cysteine + H2O <=> Phenylacetothiohydroximate + Pyruvate + Ammonia (R08654)
* S-(Hydroxyphenylacetothiohydroximoyl)-L-cysteine + H2O <=> p-Hydroxyphenylacetothiohydroximate + Pyruvate + Ammonia (R08660)
* S-(4-Methylthiobutylthiohydroximoyl)-L-cysteine + H2O <=> 4-Methylthiobutylthiohydroximate + Pyruvate + Ammonia (R08667)
* S-Alkyl-thiohydroximate + H2O <=> Thiohydroximic acid + Pyruvate + Ammonia (R08686)
* L-Cysteine-S-conjugate + H2O <=> Thiol + Ammonia + Pyruvate (R12188)

Orthologs:
* kynurenine---oxoglutarate transaminase / cysteine-S-conjugate beta-lyase / glutamine---phenylpyruvate transaminase [EC:2.6.1.7 4.4.1.13 2.6.1.64] (K00816)
* cysteine-S-conjugate beta-lyase [EC:4.4.1.13] (K01760)
* S-alkyl-thiohydroximate lyase SUR1 [EC:4.4.1.-] (K11819)
* cysteine-S-conjugate beta-lyase [EC:4.4.1.13] (K14155)
